MNXR159115: Lecithin-Cholesterol Acyltransferase, Formation of Cholesterol-Ester (20:4)

Reaction: cholesteryl (5Z,8Z,11Z,14Z)-eicosatetraenoate + Lysophosphatidylcholine (homo sapiens) = cholesterol + phosphatidylcholine(1+)
Not balanced or not checked.

The same reaction in each source database:
- BiGG LCAT27e (Lecithin-Cholesterol Acyltransferase, Formation of Cholesterol-Ester (20:4)): Lysophosphatidylcholine (homo sapiens) + Cholesteryl Arachidonate, Cholesterol-Ester (20:4, Delta 5,8,11,14) = Chsterol c + Phosphatidylcholine (homo sapiens)
